# phenylalanine N-monooxygenase
EC 1.14.14.40
Class: Oxidoreductases > Acting on paired donors, with incorporation or reduction of molecular oxygen > With reduced flavin or flavoprotein as one donor, and incorporation of one atom of oxygen into the other donor
Systematic name: L-phenylalanine,[reduced NADPH---hemoprotein reductase]:oxygen oxidoreductase (N-hydroxylating)
Also called: phenylalanine N-hydroxylase; CYP79A2 (gene name); CYP79D16 (gene name)

[Reaction]
L-phenylalanine + 2 [reduced NADPH---hemoprotein reductase] + 2 O2 = (E)-phenylacetaldoxime + 2 [oxidized NADPH---hemoprotein reductase] + CO2 + 3 H2O (overall reaction)
(1a) L-phenylalanine + [reduced NADPH---hemoprotein reductase] + O2 = N-hydroxy-L-phenylalanine + [oxidized NADPH---hemoprotein reductase] + H2O
(1b) N-hydroxy-L-phenylalanine + [reduced NADPH---hemoprotein reductase] + O2 = N,N-dihydroxy-L-phenylalanine + [oxidized NADPH---hemoprotein reductase] + H2O
(1c) N,N-dihydroxy-L-phenylalanine = (E)-phenylacetaldoxime + CO2 + H2O

[Reactions in KEGG]
L-Phenylalanine + 2 Oxygen + 2 [Reduced NADPH---hemoprotein reductase] <=> (Z)-Phenylacetaldehyde oxime + 2 [Oxidized NADPH---hemoprotein reductase] + CO2 + 3 H2O (R08652)
L-Phenylalanine + 2 Oxygen + 2 [Reduced NADPH---hemoprotein reductase] <=> (E)-Phenylacetaldoxime + 2 [Oxidized NADPH---hemoprotein reductase] + CO2 + 3 H2O (R09578)
L-Phenylalanine + Oxygen + [Reduced NADPH---hemoprotein reductase] <=> N-Hydroxy-L-phenylalanine + [Oxidized NADPH---hemoprotein reductase] + H2O (R09579)
N-Hydroxy-L-phenylalanine + Oxygen + [Reduced NADPH---hemoprotein reductase] <=> N,N-Dihydroxy-L-phenylalanine + [Oxidized NADPH---hemoprotein reductase] + H2O (R09580)
N,N-Dihydroxy-L-phenylalanine <=> (E)-Phenylacetaldoxime + CO2 + H2O (R09581)

[Substrates]
L-phenylalanine; [reduced NADPH---hemoprotein reductase]; O2; N-hydroxy-L-phenylalanine; N,N-dihydroxy-L-phenylalanine

[Products]
(E)-phenylacetaldoxime; [oxidized NADPH---hemoprotein reductase]; CO2; H2O; N-hydroxy-L-phenylalanine; N,N-dihydroxy-L-phenylalanine

[Pathways]
Cyanoamino acid metabolism (map00460)
Glucosinolate biosynthesis (map00966)
Metabolic pathways (map01100)
Biosynthesis of secondary metabolites (map01110)

[Comment]
This cytochrome P-450 (heme-thiolate) enzyme, found in plants, catalyses two successive N-hydroxylations of L-phenylalanine, a committed step in the biosynthesis of benzylglucosinolate and the cyanogenic glucosides (R)-prunasin and (R)-amygdalin. The product of the two hydroxylations, N,N-dihydroxy-L-phenylalanine, is labile and undergoes dehydration followed by decarboxylation, producing an oxime. It is still not known whether the decarboxylation is spontaneous or catalysed by the enzyme.

[Orthologs]
phenylalanine N-monooxygenase (CYP79A2, K12153): Arabidopsis CYP79A2, CYP79A3P

[History]
EC 1.14.14.40 created 2011 as EC 1.14.13.124, transferred 2017 to EC 1.14.14.40

[References]
Wittstock U and Halkier BA. Cytochrome P450 CYP79A2 from Arabidopsis thaliana L. Catalyzes the conversion of L-phenylalanine to phenylacetaldoxime in the biosynthesis of benzylglucosinolate. J Biol Chem 275:14659-66 (2000) PMID:10799553
Yamaguchi T et al. Identification and characterization of CYP79D16 and CYP71AN24 catalyzing the first and second steps in L-phenylalanine-derived cyanogenic glycoside biosynthesis in the Japanese apricot, Prunus mume Sieb. et Zucc. Plant Mol Biol 86:215-23 (2014) PMID:25015725
